Drug: Geranium herb (JP18)
KEGG drug D04360
Also called: Powdered geranium herb (JP18)

Properties:
- Source: Geranium thunbergii
- Component: Geraniin, Quercetin, Kaemferitrin, Tannin, Kaempferol, Gallate, Succinate, Protocatechuic acid, Pyrogallol, Ellagic acid, Kaempferol monorhamnoside, Brevifolin, Undecaacetate corilagin, Nonamethyl corilagin

Efficacy:
- Antidiarrheal, Intestinal regulator

Classification:
- Therapeutic category of drugs in Japan > 5  Crude drugs and Chinese medicine formulations > 51  Crude drugs > 510  Crude drugs > 5100  Crude drugs
- Classification of Japanese OTC drugs > Agents for digestive organs > 11 Stomachics
- Classification of Japanese OTC drugs > Agents for digestive organs > 12 Intestinal regulators
- Classification of Japanese OTC drugs > Agents for digestive organs > 14 Two or more combinations from antacids, stomachics, digestives, and intestinal regulators
- Classification of Japanese OTC drugs > Agents for digestive organs > 16 Antidiarrheals
- Risk category of Japanese OTC drugs > Third-class OTC drugs > Crude drugs > Geranium herb
- Crude drugs > Dicot plants: rosids > Geraniaceae (geranium family)
- Drugs listed in the Japanese Pharmacopoeia > Crude drugs

Comment:
- Geraniaceae (geranium family) Geranium thunbergii aerial part
- Major component: Geraniin
- Therapeutic category: 5100
- Product: D04360<JP>
- Product (mixture): D04362<JP>

Cross-references:
- PubChem: 17398072
